Causal activity model. Organism: Homo sapiens.

1. L-lysine transmembrane transporter activity, enabled by SLC7A1 [direct assay: PMID 10485994]
   L-lysinium(1+) (located in extracellular region) => L-lysinium(1+) (located in cytosol) [PMID 10485994]
   occurs in: plasma membrane [PMID 28112518]
   part of: L-lysine transmembrane transport [PMID 10485994]

Gene products: SLC7A1

Model: SLC7A1a transporter for L-lysine (Human)